# AL
Organism: Homo sapiens
Source: CancerGeneCensus, tumour types somatic

Members (9):
1. AFDN, AFF1, ELL, FOXO3, GPHN, MLLT1, MLLT10, MLLT6, SH3GL1